chrysophsin
Homo sapiens, Comparative Toxicogenomics Database, MeSH C472594

Chrysophsin results in increased expression of mRNA:
- BAX, CASP3, CASP9, TP53 (PMID 26335193)

Chrysophsin analog results in increased expression of mRNA:
- BCL2 (PMID 26335193)

Interactions in context:
- [Epirubicin analog co-treated with chrysophsin analog] results in increased expression of ABCB1 mRNA (PMID 26335193)
- [Epirubicin co-treated with chrysophsin] results in increased expression of ABCB1 mRNA (PMID 26335193)
- chrysophsin promotes the reaction [Epirubicin results in increased expression of BAX mRNA] (PMID 26335193)
- [Epirubicin analog co-treated with chrysophsin analog] results in increased expression of BAX mRNA (PMID 26335193)
- Epirubicin promotes the reaction [chrysophsin results in increased expression of BAX mRNA] (PMID 26335193)
- [Epirubicin analog co-treated with chrysophsin analog] results in increased expression of BCL2 mRNA (PMID 26335193)
- [Epirubicin co-treated with chrysophsin] results in increased expression of BCL2 mRNA (PMID 26335193)
- chrysophsin promotes the reaction [Epirubicin results in increased expression of CASP3 mRNA] (PMID 26335193)
- [Epirubicin analog co-treated with chrysophsin analog] results in increased expression of CASP3 mRNA (PMID 26335193)
- Epirubicin promotes the reaction [chrysophsin results in increased expression of CASP3 mRNA] (PMID 26335193)
- chrysophsin promotes the reaction [Epirubicin results in increased expression of CASP9 mRNA] (PMID 26335193)
- [Epirubicin analog co-treated with chrysophsin analog] results in increased expression of CASP9 mRNA (PMID 26335193)
- Epirubicin promotes the reaction [chrysophsin results in increased expression of CASP9 mRNA] (PMID 26335193)
- chrysophsin promotes the reaction [Epirubicin results in increased expression of TP53 mRNA] (PMID 26335193)
- [Epirubicin analog co-treated with chrysophsin analog] results in increased expression of TP53 mRNA (PMID 26335193)
- Epirubicin promotes the reaction [chrysophsin results in increased expression of TP53 mRNA] (PMID 26335193)

Effects on cell and tissue processes:
- [Epirubicin co-treated with chrysophsin] results in increased apoptotic DNA fragmentation, in HeLa Cells (PMID 26335193)
- chrysophsin analog results in increased apoptotic process, in HeLa Cells (PMID 26335193)
- [Epirubicin analog co-treated with chrysophsin analog] results in increased apoptotic process, in HeLa Cells (PMID 26335193)
- [chrysophsin analog co-treated with Epirubicin analog] results in increased cell death, in HeLa Cells (PMID 26335193)
- chrysophsin analog results in increased cell death, in HeLa Cells (PMID 26335193)
- chrysophsin analog results in increased hydrogen peroxide biosynthetic process, in HeLa Cells (PMID 26335193)
- [Epirubicin analog co-treated with chrysophsin analog] results in increased hydrogen peroxide biosynthetic process, in HeLa Cells (PMID 26335193)
- [Epirubicin co-treated with chrysophsin] results in increased hydrogen peroxide biosynthetic process, in HeLa Cells (PMID 26335193)
- chrysophsin affects regulation of mitochondrial membrane potential, in HeLa Cells (PMID 26335193)
- chrysophsin analog affects regulation of mitochondrial membrane potential, in HeLa Cells (PMID 26335193)
- [Epirubicin analog co-treated with chrysophsin analog] affects regulation of mitochondrial membrane potential, in HeLa Cells (PMID 26335193)
- [Epirubicin co-treated with chrysophsin] affects regulation of mitochondrial membrane potential, in HeLa Cells (PMID 26335193)
- chrysophsin analog results in increased superoxide anion generation, in HeLa Cells (PMID 26335193)
- chrysophsin results in increased superoxide anion generation, in HeLa Cells (PMID 26335193)
- [Epirubicin analog co-treated with chrysophsin analog] results in increased superoxide anion generation, in HeLa Cells (PMID 26335193)
- [Epirubicin co-treated with chrysophsin] results in increased superoxide anion generation, in HeLa Cells (PMID 26335193)
